MNXR150831: versiconol acetate O-acetylhydrolase

Reaction: H(+) + acetate + (S)-versiconol = (3S)-versiconol acetate + H2O
Mass and charge balanced.
Compounds:
- H(+) (MNXM1; mnx:PROTON), H, charge 1, SMILES [H+]
- acetate (MNXM26; chebi:30089), C2H3O2, charge -1, SMILES CC(=O)[O-]
- (S)-versiconol (MNXM728067; chebi:77947), C18H15O8, charge -1, SMILES O=C1C2=CC(O)=C([C@@H](CO)CCO)C(O)=C2C(=O)C2=C1C=C([O-])C=C2O
- (3S)-versiconol acetate (MNXM9230; chebi:72673), C20H17O9, charge -1, SMILES CC(=O)OCC[C@H](CO)C1=C([O-])C=C2C(=O)C3=C(C(=O)C2=C1O)C(O)=CC(O)=C3
- H2O (WATER; mnx:WATER), H2O, charge 0, SMILES [H]O[H]
EC numbers: 3.1.1.94 (versiconal hemiacetal acetate esterase)

The same reaction in each source database:
- KEGG R10398 (versiconol acetate O-acetylhydrolase): Versiconol acetate + H2O <=> Versiconol + Acetate
- MetaCyc RXN-9493: versiconol acetate + H2O => versiconol + acetate
- Rhea 35719: (3S)-versiconol acetate + H2O = (S)-versiconol + acetate + H(+)
- ModelSEED rxn25620 (RXN-9493.c): H2O + 9,10-Anthracenedione, 2-(3-(acetyloxy)-1-(hydroxymethyl)propyl)-1,3,6,8-tetrahydroxy-, (-)- = Acetate + H+ + 9,10-anthracenedione, 1,3,6,8-tetrahydroxy-2-(3-hydroxy-1-(hydroxymethyl)propyl)-, (-)-
- ModelSEED rxn40207 (versiconol acetate O-acetylhydrolase): H2O + Versiconol acetate = Acetate + H+ + Versiconol
